TRIM28 (tripartite motif containing 28)
Signalling relations curated in SPIKE. Organism: Homo sapiens.

Upstream: ATM activates (+) TRIM28 by phosphorylation. relaxation of chromatine after DNA damage [Branzei 2008, PMID 18285803]
Upstream: HDAC3 activates (+) the regulation of STAT3 by TRIM28 by mrna stability, acting on TRIM28 [Tsuruma 2008, PMID 18037959]
Upstream: HDAC1 activates (+) the regulation of STAT1 by TRIM28 by mrna stability, acting on TRIM28 [Kamitani 2008, PMID 18381204]
Upstream: PRKDC activates (+) TRIM28 by phosphorylation [Tomimatsu 2009, PMID 19444312]
Upstream: DNA-PK inhibits (-) TRIM28 by phosphorylation [Tomimatsu 2009, PMID 19444312]
Upstream: TRIM28 activates (+) TRIM28 by sumoylation [Zeng 2008, PMID 18488044]
Upstream: UBE2I activates (+) TRIM28 by sumoylation [Ivanov 2007, PMID 18082607]
Upstream: PPP1CA activates (+) TRIM28 by dephosphorylation [Li 2010, PMID 20424263]
Upstream: SENP1 inhibits (-) TRIM28 by desumoylation [Li 2007, PMID 17942393]
Upstream: HDAC10 inhibits (-) TRIM28 by deacetylation [Lai 2010, PMID 20032463]
Upstream: ATM inhibits (-) TRIM28 by phosphorylation [Li 2010, PMID 20424263] [Li 2007, PMID 17942393]
Upstream: ZNF350 activates (+) TRIM28 by physical interaction [Urrutia 2003, PMID 14519192]
Upstream: ATR regulates (effect not stated) TRIM28 by phosphorylation. Stokes et al (Comb Lab) [Stokes 2007, PMID 18077418]
Upstream: PP1 activates (+) TRIM28 by dephosphorylation [Li 2010, PMID 20424263]
Upstream: PPP1CB activates (+) TRIM28 by dephosphorylation [Li 2010, PMID 20424263]
Upstream: ATM regulates (effect not stated) TRIM28 by phosphorylation
Upstream: ATM inhibits (-) the regulation of BAX by TRIM28 by phosphorylation, acting on TRIM28 [Li 2007, PMID 17942393]
Upstream: ATM inhibits (-) the regulation of BBC3 by TRIM28 by phosphorylation, acting on TRIM28 [Li 2007, PMID 17942393]
Upstream: ATM inhibits (-) the regulation of CDKN1A by TRIM28 by phosphorylation, acting on TRIM28 [Li 2007, PMID 17942393]
Upstream: ATM inhibits (-) the regulation of GADD45A by TRIM28 by phosphorylation, acting on TRIM28 [Li 2007, PMID 17942393]
Upstream: ATM inhibits (-) the regulation of PMAIP1 by TRIM28 by phosphorylation, acting on TRIM28 [Li 2007, PMID 17942393]
Downstream: TRIM28 inhibits (-) STAT3 by physical interaction [Tsuruma 2008, PMID 18037959]
Downstream: TRIM28 activates (+) NCOR-HDAC3 by physical interaction, acting on TBL1XR1 [Underhill 2000, PMID 11013263]
Downstream: TRIM28 activates (+) chromatin relaxation by indirect [Huertas 2009, PMID 19218832]
Downstream: TRIM28 inhibits (-) STAT1 by physical interaction [Kamitani 2008, PMID 18381204]
Downstream: TRIM28 activates (+) TRIM28 by sumoylation [Zeng 2008, PMID 18488044]
Downstream: TRIM28 activates (+) the regulation of TP53 by MDM2 by mrna stability, acting on MDM2 [Wang 2005, PMID 16107876]
Downstream: TRIM28 regulates (effect not stated) SETDB1 by physical interaction [schultz d 2002, PMID 11959841]
Downstream: TRIM28 regulates (effect not stated) CHD3 by physical interaction [Schultz DC 2001, PMID 11230151]
Downstream: TRIM28 regulates (effect not stated) HP1 by physical interaction [cammas f 2002, PMID 12154074]
Downstream: TRIM28 activates (+) HP1 by physical interaction [cammas f 2002, PMID 12154074] [Goodarzi 2009, PMID 19442252]
Downstream: TRIM28 inhibits (-) CDKN1A by transcription regulation [Li 2007, PMID 17942393]
Downstream: TRIM28 inhibits (-) GADD45A by transcription regulation [Li 2007, PMID 17942393]
Downstream: TRIM28 inhibits (-) BAX by transcription regulation [Li 2007, PMID 17942393]
Downstream: TRIM28 inhibits (-) BBC3 by transcription regulation [Li 2007, PMID 17942393]
Downstream: TRIM28 inhibits (-) PMAIP1 by transcription regulation [Li 2007, PMID 17942393]
Interacts with: APC (Y2H) [PMID 17145710]; HLA-B (Y2H) [PMID 17145710, 17353931]; IKBKG (Y2H) [PMID 14743216, 17145710]; PPP1CA (IP) [PMID 20424263]; ZNF197 [PMID 12682018]; IKBKE (Y2H) [PMID 17145710, 17353931]; STAT3 (Y2H) [PMID 18037959, 18381204]; RUVBL2 [PMID 17643375]; PAK2 (Y2H) [PMID 17145710, 17353931]; STAT6 (Y2H) [PMID 18381204]; TRAF6 (Y2H) [PMID 17145710, 17353931]; STAT1 (Y2H) [PMID 18381204]; TRIM23 [PMID 11331580]; BCAR3 (Y2H) [PMID 17145710, 17353931]; TNFRSF10D (Y2H) [PMID 17145710, 17353931]; SETDB1 (Y2H) [PMID 11959841]; CBX3 (Y2H) [PMID 10330177, 11336697, 17145710]; TRIM6 [PMID 11331580]; HLA-C (Y2H) [PMID 17145710]; UBE2U [PMID 19690564]; TRIM13 (Y2H) [PMID 16169070]; TFE3 (Y2H) [PMID 17145710, 17353931]; AIRE (IP) [PMID 20085707]; STAT4 (Y2H) [PMID 18381204]; VIM (IP) [PMID 16169070]
Interacts with: VHL [PMID 12682018]; YWHAZ [PMID 15161933]; ZNF10 (Y2H) [PMID 9016654]; ZNF74 [PMID 12684500]; NCOR1 [PMID 11013263]; MEPCE [PMID 17643375]; SMARCAD1 (IP) [PMID 18675275]; CIAO1 (Y2H) [PMID 17145710, 17353931]; CCNA1 (Y2H) [PMID 17145710]; CHD3 (IP) [PMID 16169070]; PRKAB1 (Y2H) [PMID 17145710, 17353931]; PAX3 [PMID 20032463]; ARF6 (Y2H) [PMID 17145710]; CBX1 [PMID 10330177, 11336697]; HDAC10 [PMID 20032463]; SPG7 (IP) [PMID 16169070]; NR3C1 [PMID 9742105]; ZNF350 [PMID 17079232]; TRIM24 [PMID 12684500]; WRAP73 (Y2H) [PMID 17145710]; CBX5 (Y2H) [PMID 10330177, 17145710]; CDK9 [PMID 17643375]